Pathway figure: Production and release of extracellular mitochondrial DNA
Paper: Circulating Mitochondrial DNA as Predictor of Mortality in Critically Ill Patients. John S. Harrington, et al. Chest. 2019 Dec;156(6):1120-1136. PMC6904860, F1
Candidate Homo sapiens genes, from OCR of the figure and alias matching: RN7SL263P, IL18, MT1B, MTTP, TNF, TLR9, IL6

Caption: Production and release of extracellular mitochondrial DNA. Pathogen-associated molecular patterns (PAMPs) and damage-associated molecular patterns (DAMPs) are released in the setting of infection or cellular injury, respectively. Both PAMPs and DAMPs can stimulate pattern recognition receptors, leading to increased production of mitochondrial reactive oxygen species. This causes fragmentation of the mitochondrial genome and decreased mitochondrial membrane transition permeability, allowing mitochondrial DNA (mtDNA) to enter the cytosol. mtDNA is a potent DAMP; it can stimulate inflammasomes or the Toll-like receptor 9 (TLR-9)/nuclear factor-κB pathway, leading to the production of proinflammatory cytokines (IL-1β, IL-18, tumor necrosis factor-α, IL-6). Cytosolic mtDNA can also enter the extracellular environment via necroptosis, NETosis, or platelet activation, where it can propagate the initial inflammatory response through further recognition as a DAMP by immune and nonimmune cells expressing TLR-9. RBCs have been shown to scavenge extracellular mtDNA through binding to TLR-9. MTP = membrane transition permeability; NF-κB = nuclear factor-κB; NETosis = formation of neutrophil extracellular traps (NETs); TNF-α = tumor necrosis factor-α.
